Regulated entity: CDX2
Type: protein
Organism: Homo sapiens
Identifier: Q99626
Protein name: Homeobox protein CDX-2

Curated causal relations that act on it:
1. GATA6 (Transcription factor GATA-6) increases the expression of CDX2 (indirect).
  Evidence (PMID 24317510; Homo sapiens, CACO-2 cell): Many GATA6-dependent genes lacked nearby binding sites but several strongly dependent, synexpressed and GATA6-bound genes encode TFs such as MYC, HES1, RARB and CDX2.
2. PDHX (Pyruvate dehydrogenase protein X component, mitochondrial) down-regulates the activity of CDX2 by binding.
  Evidence (PMID 12783165; Homo sapiens, BHK-21 cell): In the heterologous cell line BHK-21, Pdx1 inhibited by 60 to 80% the activation of the alpha-cell specific element G1 conferred by Pax-6 and/or Cdx-2/3. Although Pdx1 could bind three AT-rich motifs within G1, two of which are binding sites for Pax-6 and Cdx-2/3, the affinity of Pdx1 for G1 was much lower as compared to Pax-6. In addition, Pdx1 inhibited Pax-6 mediated activation through G3, to which Pdx1 was unable to bind. Moreover, a mutation impairing DNA binding of Pdx1 had no effect on its inhibition on Cdx-2/3. Since Pdx1 interacts directly with Pax-6 and Cdx-2/3 forming heterodimers, we suggest that Pdx1 inhibits glucagon gene transcription through protein to protein interactions with Pax-6 and Cdx-2/3.
3. CDK2 (Cyclin-dependent kinase 2) destabilizes CDX2 by phosphorylation at Ser287 (EPLSPVSsLQASVPG), Ser291 (PVSSLQAsVPGSVPG), Ser283 (RSVPEPLsPVSSLQA), Ser295 (LQASVPGsVPGVLGP).
  Evidence (PMID 16027724; Homo sapiens): Phosphorylation of the homeotic tumor suppressor Cdx2 mediates its ubiquitin-dependent proteasome degradation We found that cyclin-dependent kinase 2 phosphorylated Cdx2 in vitro and in vivo.
4. MAPK14 (Mitogen-activated protein kinase 14) destabilizes CDX2 by phosphorylation at Ser287 (EPLSPVSsLQASVPG), Ser295 (LQASVPGsVPGVLGP), Ser283 (RSVPEPLsPVSSLQA), Ser291 (PVSSLQAsVPGSVPG).
  Evidence (PMID 16027724; Homo sapiens): ERK2, p38alpha and GSK-3beta can phosphorylate Cdx2 in vitro and that the 4S motif is required for phosphorylation by GSK-3beta and p38alpha Phosphorylation of the homeotic tumor suppressor Cdx2 mediates its ubiquitin-dependent proteasome degradation
5. NANOG (Homeobox protein NANOG) represses the expression of CDX2 by transcriptional regulation (indirect).
  Evidence (PMID 15983365; Homo sapiens, embryonic stem cell, embryonic carcinoma cell): Transfection of NANOG-specific small interfering RNAs reduced levels of NANOG transcript and protein and induced activation of the extraembryonic endoderm-associated genes GATA4, GATA6, LAMININ B1, and AFP as well as upregulation of trophectoderm-associated genes CDX2, GATA2, hCG-alpha, and hCG-beta.
6. POU5F1 (POU domain, class 5, transcription factor 1) represses the expression of CDX2 by transcriptional regulation (indirect).
  Evidence (PMID 17068183; Homo sapiens): To enhance our understanding of the molecular basis of this differentiation event in humans, we used a functional genomics approach involving RNA interference-mediated suppression of OCT4 function in a human ESC line and analysis of the resulting transcriptional profiles to identify OCT4-dependent genes in human cells. We detected altered expression of >1,000 genes, including targets regulated directly by OCT4 either positively (NANOG, SOX2, REX1, LEFTB, LEFTA/EBAF DPPA4, THY1, and TDGF1) or negatively (CDX2, EOMES, BMP4, TBX18, Brachyury [T], DKK1, HLX1, GATA6, ID2, and DLX5), as well as targets for the OCT4-associated stem cell regulators SOX2 and NANOG.
7. SOX9 (Transcription factor SOX-9) represses the expression of CDX2 by transcriptional regulation (indirect).
  Evidence (PMID 15240568; Homo sapiens): SOX9 represses the expression of the CDX2 transcription factor, known to be mostly active in villus cells.
8. GSK3B (Glycogen synthase kinase-3 beta) acts, with unknown effect, on CDX2 by phosphorylation at Ser287 (EPLSPVSsLQASVPG), Ser291 (PVSSLQAsVPGSVPG), Ser283 (RSVPEPLsPVSSLQA), Ser295 (LQASVPGsVPGVLGP).
  Evidence (PMID 16027724; in vitro): GSK-3, p38 and CDK2 can phosphorylate Cdx2 through the 4S motif in vitro, but only CDK2 was shown to be active in vivo. the compound mutant 4S>A (serines 281, 285, 289 and 293 replaced by alanines)